Pathway: glycolysis
Organism: Escherichia coli O6:H1 (strain CFT073 / ATCC 700928 / UPEC)

Class: Carbohydrate degradation

Sub-pathway: D-glyceraldehyde 3-phosphate and glycerone phosphate from D-glucose
Step 2 of 4: Glucose-6-phosphate isomerase, gene pgi (c4991), UniProt Q8FB44, EC 5.3.1.9
  alpha-D-glucose 6-phosphate = beta-D-fructose 6-phosphate [RHEA:11816]
  Location: Cytoplasm
  Evidence for the pathway: by sequence model
Step 3 of 4: ATP-dependent 6-phosphofructokinase isozyme 1, gene pfkA (c4867), UniProt Q8FBD0, EC 2.7.1.11
  beta-D-fructose 6-phosphate + ATP = beta-D-fructose 1,6-bisphosphate + ADP + H(+) [RHEA:16109]
  Cofactors: Mg(2+)
  Regulation: Allosterically activated by ADP and other diphosphonucleosides, and allosterically inhibited by phosphoenolpyruvate.
  Location: Cytoplasm
  Function: Catalyzes the phosphorylation of D-fructose 6-phosphate to fructose 1,6-bisphosphate by ATP, the first committing step of glycolysis.
  Evidence for the pathway: by sequence model

Sub-pathway: D-glyceraldehyde 3-phosphate from glycerone phosphate
Step 1 of 1: Triosephosphate isomerase, gene tpiA (c4871), UniProt P0A859, EC 5.3.1.1
  D-glyceraldehyde 3-phosphate = dihydroxyacetone phosphate [RHEA:18585]
  Location: Cytoplasm
  Evidence for the pathway: by sequence model

Sub-pathway: pyruvate from D-glyceraldehyde 3-phosphate
Step 1 of 5: Glyceraldehyde-3-phosphate dehydrogenase, gene gapA (c2184), UniProt P0A9B3, EC 1.2.1.12
  D-glyceraldehyde 3-phosphate + phosphate + NAD(+) = (2R)-3-phospho-glyceroyl phosphate + NADH + H(+) [RHEA:10300]
  Location: Cytoplasm
  Function: Catalyzes the oxidative phosphorylation of glyceraldehyde 3-phosphate (G3P) to 1,3-bisphosphoglycerate (BPG) using the cofactor NAD. The first reaction step involves the formation of a hemiacetal intermediate between G3P and a cysteine residue, and this hemiacetal intermediate is then oxidized to a thioester, with concomitant reduction of NAD to NADH. The reduced NADH is then exchanged with the second NAD, and the thioester is attacked by a nucleophilic inorganic phosphate to produce BPG.
  Evidence for the pathway: curator inference
Step 2 of 5: Phosphoglycerate kinase, gene pgk (c3504), UniProt P0A7A0, EC 2.7.2.3
  (2R)-3-phosphoglycerate + ATP = (2R)-3-phospho-glyceroyl phosphate + ADP [RHEA:14801]
  Location: Cytoplasm
Step 3 of 5: 2,3-bisphosphoglycerate-dependent phosphoglycerate mutase, gene gpmA (c0831), UniProt P62708, EC 5.4.2.11
  (2R)-2-phosphoglycerate = (2R)-3-phosphoglycerate [RHEA:15901]
  Evidence for the pathway: by sequence model
Step 3 of 5: Probable phosphoglycerate mutase GpmB, gene gpmB (c5482), UniProt Q8FA40, EC 5.4.2.-
  (2R)-2-phosphoglycerate = (2R)-3-phosphoglycerate [RHEA:15901]
  Evidence for the pathway: by sequence model
Step 3 of 5: 2,3-bisphosphoglycerate-independent phosphoglycerate mutase, gene gpmI (c4438), UniProt Q8FCA6, EC 5.4.2.12
  (2R)-2-phosphoglycerate = (2R)-3-phosphoglycerate [RHEA:15901]
  Cofactors: Mn(2+)
  Evidence for the pathway: by sequence model
Step 4 of 5: Enolase, gene eno (c3344), UniProt P0A6Q0, EC 4.2.1.11
  (2R)-2-phosphoglycerate = phosphoenolpyruvate + H2O [RHEA:10164]
  Cofactors: Mg(2+)
  Location: Cytoplasm. Secreted. Cell surface
  Function: Catalyzes the reversible conversion of 2-phosphoglycerate (2-PG) into phosphoenolpyruvate (PEP). It is essential for the degradation of carbohydrates via glycolysis.
  Evidence for the pathway: by sequence model
